ZMYM4 (zinc finger, MYM-type 4)
Signalling relations curated in SPIKE. Organism: Homo sapiens.

- Upstream: ATR regulates (effect not stated) ZMYM4 by phosphorylation. Stokes et al (Comb Lab) [Stokes 2007, PMID 18077418]
- Upstream: ATM regulates (effect not stated) ZMYM4 by phosphorylation [Matsuoka 2007, PMID 17525332]